Pathway figure: Lymphocyte Fate and Metabolism: A Clonal Balancing Act
Paper: Lymphocyte Fate and Metabolism: A Clonal Balancing Act. Simone A. Nish, et al. Trends Cell Biol. ;27(12):946-954. PMC5696055, Figure 1
Automatic matches of the figure's words to Homo sapiens gene names (unchecked): PIK3R3, PIK3R6, PIK3R5, PIK3R4, MYC, IRF4, PIK3CG, PIK3CA, WDTC1, PIK3CD, PIK3CB

Caption: In single-celled beings, nutrients are utilized when available for proliferative metabolism and when nutrients are limiting cells undertake a fundamentally different, starvation metabolism. In animals, some cells are in an anabolic and proliferative state because of strong growth factor signaling and licensure to take up excess nutrients, while some cells are in a catabolic and quiescent state owing to survival signaling with limiting nutrient uptake. Each state has feed-forward and feedback self-reinforcement and inhibits the processes of the other side. Consequently, perturbation of a subcomponent of one state topples that state and results in a switch to the other sate. Therefore, cells tend to be in equilibrium in one or the other state. For a non-dividing cell such a macrophage, phenotypic switching into inflammatory and non-inflammatory behavior is driven by anabolic versus catabolic signaling, respectively. For regenerative paradigms such as lymphocytes or epithelial replacement, anabolism and catabolism drive differentiation and self-renewal, respectively. The metabolic states appear deterministic of the cell fates because of interdependency in their signaling pathways. For example, lymphocyte self-renewal is wired into the PI3K pathway because FoxO1 maintains expression of key cell identity genes. Conversely, IRF4 drives lymphocyte differentiation because it plays an obligatory role in aerobic glycolysis and the anabolic switch required for proliferation and differentiation. Blue hexagons represent nutrients and blue transmembrane brackets represent nutrient transporters.
